Biosynthesis of rotihibin A in Streptomyces scabiei 87.22

Organism: Streptomyces scabiei 87.22 (NCBI taxon 680198)
Biosynthetic class: NRPS, Type I
Locus: FN554889.1, positions 351163-384064. Evidence linking the locus to the compound: Knock-out studies
Annotation: completeness unknown, quality questionable.

Compounds
rotihibin A: SMILES CCCCCCC/C=C/C(=O)N[C@H](CCCNC(=O)N)C(=O)N[C@H](CO)C(=O)N[C@H](CCNC(=O)[C@@H]([C@H](C)O)N)C(=O)N[C@H]([C@@H](C(=O)N)O)C(=O)N[C@H](CC(=O)N)CO; database ids npatlas:NPA021263

Genes, in cluster order
SCAB_3221 (CBG67531.1; 769 aa, - strand): NRPS multienzyme (AMP-binding and pcp). predicted role: biosynthetic; domain order AMP-binding - PCP
SCAB_3231 (CBG67532.1; 274 aa, - strand): putative oxidoreductase. predicted role: biosynthetic, additional; domain order PKS_KR
SCAB_3241 (CBG67533.1; 237 aa, - strand): putative thioesterase. predicted role: biosynthetic, additional; domain order Thioesterase
SCAB_3251 (CBG67534.1; 384 aa, - strand): putative oxidoreductase. predicted role: biosynthetic, additional
SCAB_3261 (CBG67535.1; 300 aa, - strand): putative integral membrane transport protein. predicted role: transport
SCAB_3271 (CBG67536.1; 319 aa, - strand): putative ABC transporter ATP-binding protein. predicted role: transport
SCAB_3281 (CBG67537.1; 565 aa, + strand): putative NRPS-associated AMP-binding protein. predicted role: biosynthetic, additional; domain order CAL_domain
SCAB_3291 (CBG67538.1; 603 aa, + strand): putative oxidoreductase. predicted role: biosynthetic, additional; domains Acyl-CoA_dh_M, Acyl-CoA_dh_1
SCAB_3301 (CBG67539.1; 570 aa, + strand): putative oxidoreductase. predicted role: biosynthetic, additional; domains Acyl-CoA_dh_M, Acyl-CoA_dh_1
SCAB_3311 (CBG67540.1; 93 aa, + strand): putative carrier protein for NRPS multienzyme. predicted role: biosynthetic, additional; domain order ACP
SCAB_3321 (CBG67541.1; 5514 aa, + strand): putative non-ribosomal peptide synthetase. predicted role: biosynthetic; domain order Condensation_Starter - AMP-binding - PCP - Epimerization - TIGR01720 - Condensation_DCL - PCP - Condensation_LCL - AMP-binding - PCP - Condensation_LCL - AMP-binding - PCP - Condensation_LCL - AMP-binding - PCP - TD
SCAB_3331 (CBG67542.1; 69 aa, + strand): MbtH-like protein. predicted role: biosynthetic, additional
SCAB_3341 (CBG67543.1; 333 aa, + strand): putative oxidoreductase. predicted role: biosynthetic, additional; domain order TauD
SCAB_3351 (CBG67544.1; 441 aa, + strand): putative aminotransferase. predicted role: biosynthetic, additional; domain order Aminotran_3

Assembly line
Modules named Unk have no recorded position, so they may be out of order or listed twice.
Module Unk01 on SCAB_3221 (NRPS type1): adenylation selecting allo-threonine [Structure-based inference [PMID 34346752]]
Module Unk02 on SCAB_3321 (NRPS type1): adenylation selecting citrulline [Structure-based inference [PMID 34346752]]
Module Unk03 on SCAB_3321 (NRPS type1): adenylation selecting 2,4-diaminobutyric acid [Structure-based inference [PMID 34346752]]
Module Unk04 on SCAB_3321 (NRPS type1): adenylation selecting 3-hydroxyasparagine [Structure-based inference; Homology]
Module Unk05 on SCAB_3321 (NRPS type1): adenylation selecting asparagine [Structure-based inference [PMID 34346752]]

References: PMID 34346752, doi:10.1128/Spectrum.00571-21